DLGAP2 (Homo sapiens): relations recorded in Comparative Toxicogenomics Database
Pathway Commons computed the links between genes from records about chemicals. Many just mean that two genes share a chemical or a treatment in the cited papers.

DLGAP2 is affected by (-)-cotinine [PMID 34009014]; 4,4'-sulfonyldiphenol [PMID 31601247]; Aflatoxin B2 alpha [PMID 30157460]; Arsenic [PMID 25304211]; CGP 52608 [PMID 28238834]; N-Nitrosopyrrolidine [PMID 32234424]; Nor-9-carboxy-delta9-THC [PMID 30521419]; aflatoxin B1 [PMID 30157460]; benzo[a]pyrene [PMID 27901495, 30157460, 32234424]; benzo[e]pyrene [PMID 30157460]; bisphenol A [PMID 31601247]; disodium selenite [PMID 18175754]; fulvestrant [PMID 31601247]; levonorgestrel [PMID 19074003]; methapyrilene [PMID 30157460]; paracetamol [PMID 26690555]; sodium arsenite [PMID 28589171, 29301061]; testosterone undecanoate [PMID 19074003]; trichostatin A [PMID 24935251].
DLGAP2 is in a complex with RORA.